TRIM65: innate immunity interactions
Curated in InnateDB. Organism: Homo sapiens.

- Phosphorylation of TRIM65 by SRPK1 (phosphorylation reaction; SRPK1 as enzyme, TRIM65 as enzyme target). protein kinase assay, PMID 23602568